Organism: Shewanella oneidensis (strain ATCC 700550 / JCM 31522 / CIP 106686 / LMG 19005 / NCIMB 14063 / MR-1)

Member: Phosphatidylglycerol--prolipoprotein diacylglyceryl transferase, gene lgt (SO_1334), UniProt Q8EH95, EC 2.5.1.145
  L-cysteinyl-[prolipoprotein] + a 1,2-diacyl-sn-glycero-3-phospho-(1'-sn-glycerol) = an S-1,2-diacyl-sn-glyceryl-L-cysteinyl-[prolipoprotein] + sn-glycerol 1-phosphate + H(+) [RHEA:56712]
  Location: Cell inner membrane; Multi-pass membrane protein
  Function: Catalyzes the transfer of the diacylglyceryl group from phosphatidylglycerol to the sulfhydryl group of the N-terminal cysteine of a prolipoprotein, the first step in the formation of mature lipoproteins.
  Evidence for the pathway: by sequence model

Pathway: lipoprotein biosynthesis (diacylglyceryl transfer) (protein modification) in Shewanella oneidensis (strain ATCC 700550 / JCM 31522 / CIP 106686 / LMG 19005 / NCIMB 14063 / MR-1).
